Olfr984 (MGI:MGI:3030818)
Organism: Mus musculus
Type: Gene Ontology causal activity model

Annotated activities:
- Or4d5 acts causally upstream of or within G protein-coupled receptor signaling pathway [PMID 14611657]
- Or4d5 acts causally upstream of or within sensory perception of smell [PMID 14611657]
- Or4d5 has olfactory receptor activity [PMID 14611657]
Other statements:
- Or4d5 (located in membrane) [PMID 14611657]